CB 3717
Homo sapiens, Comparative Toxicogenomics Database, MeSH C031662

CB 3717 analog results in decreased activity of protein:
- TYMS (PMID 8632414)
